Pathway figure: Research Progress of Small Plant Peptides on the Regulation of Plant Growth, Development, and Abiotic Stress
Paper: Research Progress of Small Plant Peptides on the Regulation of Plant Growth, Development, and Abiotic Stress. Guocheng Ren, et al. Int J Mol Sci. 2024 Apr;25(7):4114. PMC11012589, F2
Candidate Homo sapiens genes, from OCR of the figure and alias matching: CCR1

Caption: Related signal pathways of small peptides in drought, salt, temperature, and heavy metals stress. The arrow and T-line without arrowheads respectively represent positive and negative regulation in the signaling pathway. Solid lines indicate direct regulation, while dashed lines indicate the presence of multiple steps or unknown components.
